inositol 1-phosphate
Salmo salar, Comparative Toxicogenomics Database, MeSH C002647

Effects on cell and tissue processes:
- [Dichlorodiphenyl Dichloroethylene affects lipid metabolic process] which results in decreased abundance of inositol 1-phosphate, in Hepatocytes, Cells, Cultured (PMID 29148584)
